MNXR104895: reaction in the MetaNetX namespace

Reaction: Tetramycolyl hexaarabinoside (tdm2 + tdm3 + tre) (Mtb) (MNXM13013) + 2 H2O (WATER) = alpha,alpha-trehalose (MNXM1364185) + Trehalose dimycolate (alpha mycolate + ketomycolate) (MNXM4123) + Trehalose dimycolate (alpha mycolate + methoxymycolate) (MNXM7827)
Not balanced or not checked.

The same reaction in each source database:
- BiGG TMHAS4: 2 H2O H2O + Tetramycolyl hexaarabinoside (tdm2 + tdm3 + tre) (Mtb) = Trehalose + Trehalose dimycolate (alpha mycolate + ketomycolate) + Trehalose dimycolate (alpha mycolate + methoxymycolate)
